A biochemical reaction

[Equation]
Phenylsuccinate + Succinyl-CoA <=> 2-Phenylsuccinyl-CoA + Succinate

[Compounds]
* Succinate (C00042, C4H6O4)
* Succinyl-CoA (C00091, C25H40N7O19P3S)
* Phenylsuccinate (C22494, C10H10O4)
* 2-Phenylsuccinyl-CoA (C22495)

Name of this reaction: succinyl-CoA:2-phenylsuccinate CoA-transferase
KEGG reaction R12981

[Enzymes]
* phenylsuccinyl-CoA transferase (EC 2.8.3.28)
